Organism: Mus musculus
Source: PhosphoSitePlus regulatory sites

Modified sites with a known effect (5):
- S1382 phosphorylation: RPPAEKLsPNPPKLT | function: molecular association, regulation | process: transcription, induced | protein binding: MTA3 (disrupted); TADA2B (disrupted); HDAC2 (disrupted); SMC3 (disrupted); MTA1 (disrupted) | PMID 34260936
- K1540 acetylation: EKGRDTGkGKKRPNR | function: molecular association, regulation; protein conformation | process: cell growth, induced; transcription, inhibited | protein binding: Rb (disrupted) | other binding: DNA (disrupted) | PMID 14657023
- K1542 acetylation: GRDTGKGkKRPNRGK | function: molecular association, regulation; protein conformation | process: cell growth, induced; transcription, inhibited | protein binding: Rb (disrupted) | other binding: DNA (disrupted) | PMID 14657023
- K1549 acetylation: KKRPNRGkAKPVVSD | function: molecular association, regulation; protein conformation | process: cell growth, induced; transcription, inhibited | protein binding: Rb (disrupted) | other binding: DNA (disrupted) | PMID 14657023
- K1551 acetylation: RPNRGKAkPVVSDFD | function: molecular association, regulation; protein conformation | process: cell growth, induced; transcription, inhibited | protein binding: Rb (disrupted) | other binding: DNA (disrupted) | PMID 14657023

Protein: Smarca2 (SWI/SNF related BAF chromatin remodeling complex subunit ATPase 2)
Protein type: EC 3.6.1.-; EC 3.6.4.-; Helicase; Nuclear receptor co-regulator; Transcription, coactivator/corepressor
UniProt: Q6DIC0
